# ALDH3A1
Organism: Homo sapiens
Identifier: P30838
Protein name: Aldehyde dehydrogenase 3A1

Regulation collected from pathway and interaction resources:
1. CUL1+RBX1+SKP1 complex inhibits ALDH3A1 [SIGNOR; PMID 26124079]
2. FBXL12 (F-box/LRR-repeat protein 12) inhibits ALDH3A1 [SIGNOR; PMID 26124079]
3. PAX6 (Paired box protein Pax-6) induces transcription of ALDH3A1 [ExTRI, GEREDB, NTNU.Curated, Pavlidis2021; PMID 18436815, 27818314]
4. EP300 (Histone acetyltransferase p300) induces transcription of ALDH3A1 [NTNU.Curated; PMID 18436815]
5. POU2F1 (POU domain, class 2, transcription factor 1) induces transcription of ALDH3A1 [ExTRI, NTNU.Curated, Pavlidis2021; PMID 18436815]
6. SP1 (Transcription factor Sp1) induces transcription of ALDH3A1 [RegNetwork, TFactS, TRED, DoRothEA confidence D; PMID 10591537]
7. TP73 (Tumor protein p73) regulates transcription of ALDH3A1 [HTRIdb; PMID 21245298]
8. Small molecules without a cited paper, each acts on ALDH3A1: 31703, 3385, 5453 [CancerDrugsDB]
9. Binding partners, no direction known: ALDH3A1 [HINT, HPRD; PMID 12081471, 22021038, 24444054, 36966166]

Intercellular roles and location: ecm, extracellular, intracellular